Terpenoid biosynthesis in Litsea cubeba (Aromatic litsea) (Laurus cubeba)

Class: Secondary metabolite biosynthesis

Member: Trans-ocimene synthase, chloroplastic, gene TPS1, UniProt G0Y7D1, EC 4.2.3.106
  (2E)-geranyl diphosphate => (E)-beta-ocimene + diphosphate [RHEA:32691]
  Cofactors: Mg(2+), Mn(2+)
  Location: Plastid, chloroplast
  Evidence for the pathway: experimental
Member: Alpha-thujene synthase, chloroplastic, gene TPS2, UniProt G0Y7D2, EC 4.2.3.-
  (2E)-geranyl diphosphate => alpha-thujene + diphosphate [RHEA:68644]
  Cofactors: Mg(2+), Mn(2+)
  Location: Plastid, chloroplast
  Evidence for the pathway: experimental
Member: Alpha-thujene synthase TPS3, chloroplastic, gene TPS3, UniProt G0Y7D3, EC 4.2.3.-, 4.2.3.110
  (2E)-geranyl diphosphate => alpha-thujene + diphosphate [RHEA:68644]
  (2E)-geranyl diphosphate => (1R,5R)-sabinene + diphosphate [RHEA:32547]
  Cofactors: Mg(2+), Mn(2+)
  Location: Plastid, chloroplast
  Function: Monoterpene synthase (TPS) involved in the biosynthesis of monoterpene natural products used by traditional Chinese medicine to treat headache, inflammation and intoxication (Ref.1). Catalyzes the conversion of (2E)-geranyl diphosphate (GPP) into alpha-thujene and (1R,5R)-sabinene (Ref.1).
  Evidence for the pathway: experimental
